Phosphatidylethanolamine biosynthesis in Coxiella burnetii (strain CbuK_Q154) (Coxiella burnetii (strain Q154))

Class: Phospholipid metabolism

Sub-pathway: phosphatidylethanolamine from CDP-diacylglycerol
Step 2 of 2: Phosphatidylserine decarboxylase proenzyme, gene psd (CbuK_0122), UniProt B6J9C5, EC 4.1.1.65
  a 1,2-diacyl-sn-glycero-3-phospho-L-serine + H(+) = a 1,2-diacyl-sn-glycero-3-phosphoethanolamine + CO2 [RHEA:20828]
  Cofactors: pyruvate
  Location: Cell membrane; Peripheral membrane protein
  Function: Catalyzes the formation of phosphatidylethanolamine (PtdEtn) from phosphatidylserine (PtdSer).
  Evidence for the pathway: by sequence model
